Text mining of the figure suggests these Homo sapiens genes: NOD2, TRAF2, ATG16L1, IRF3, ATF6, MAVS
Text mining of the figure suggests these Mus musculus genes: Nod2, Traf2, Atg16l1, Irf3, Atf6, Mavs

Caption: Activation and signaling pathways of NOD2. (1) MDP‐dependent: NOD2 detects MDP from inside and outside the bacteria. PHT1, an endosomal peptide transporter protein of the SLC15 family, is transported into the cytosol by host cells following the phagocytosis of bacteria and subsequent bacterial degradation. The plasma membrane protein HPEPT1 directly transports peptidoglycan into the cytoplasm. (2) MDP‐independent: the involvement of NOD2 in viral ssRNA recognition, followed by its interaction with MAVS, induces IRF3 activation and triggers IFNB gene expression. ER stress recruits TRAF2 and facilitates NOD2 activation in response to unfolded proteins. Alterations in the cytoskeleton can also stimulate NOD2. (3) NOD2 activation followed by CARD–CARD oligomerization induces RIP2 activation and activates NF‐κB and MAPKs, which trigger the expression of inflammatory cytokines. NOD2‐mediated autophagy is essential for the control of bacterial
Paper: Nucleotide‐Binding Oligomerization Domain 2 in Signaling, Immunity, and Mycobacterial Infection. Yi Wang, et al. Immun Inflamm Dis. 2025 Sep;13(9). PMC12477335, F2
Pathway figure: Activation and signaling pathways of NOD2
